A compound

Properties
Formula: C17H26N2O2
Exact mass: 290.1994
Mol weight: 290.4005

The compound described above: 4'-Hydroxyropivacaine
KEGG compound C16574

Cross-references
PubChem: 51090903
ChEBI: 80577
NIKKAJI: J1.015.343C
